MNXR145087: glutamate--tRNA ligase

Reaction: diphosphate + AMP + L-Glutamyl-tRNA(Glu) = ATP + a tRNAGln + L-glutamate
Not balanced or not checked.
Compounds:
- diphosphate (MNXM11; chebi:33019), HO7P2, charge -3, SMILES [H]OP(=O)([O-])OP(=O)([O-])[O-]
- AMP (MNXM728294; chebi:456215), C10H12N5O7P, charge -2, SMILES NC1=NC=NC2=C1N=CN2[C@@H]1O[C@H](COP(=O)([O-])[O-])[C@@H](O)[C@H]1O
- L-Glutamyl-tRNA(Glu) (MNXM731034; sabiorkM:3856), C25H36N6O19P2*2, charge 0, SMILES [*]C1OC(CO)C(OP(=O)(O)OCC2OC([*])C(O)C2OP(=O)(O)OCC2OC(N3C=NC4=C(N)N=CN=C43)C(OC(=O)C(N)CCC(=O)O)C2O)C1O
- ATP (MNXM3; chebi:30616), C10H12N5O13P3, charge -4, SMILES NC1=NC=NC2=C1N=CN2[C@@H]1O[C@H](COP(=O)([O-])OP(=O)([O-])OP(=O)([O-])[O-])[C@@H](O)[C@H]1O
- a tRNAGln (MNXM71; metacycM:GLN-tRNAs), C28H34N11O21P3*, charge -3, SMILES [*]OP(=O)([O-])OC[C@H]1O[C@@H](N2C=CC(N)=NC2=O)[C@H](O)[C@@H]1OP(=O)([O-])OC[C@H]1O[C@@H](N2C=CC(N)=NC2=O)[C@H](O)[C@@H]1OP(=O)([O-])OC[C@H]1O[C@@H](N2C=NC3=C(N)N=CN=C32)[C@H](O)[C@@H]1O
- L-glutamate (MNXM741173; chebi:29985), C5H8NO4, charge -1, SMILES [NH3+][C@@H](CCC(=O)[O-])C(=O)[O-]
EC numbers: 6.1.1.17 (glutamate--tRNA ligase); 6.1.1.24 (glutamate--tRNA(Gln) ligase)

The same reaction in each source database:
- SABIO-RK 406: ATP + L-Glutamate + tRNA(Gln) = Diphosphate + AMP + L-Glutamyl-tRNA(Gln)
